Pathway figure: Preparation, advantage and therapeutic mechanism of ECNs
Paper: Engineered cell-biomimetic nanosystems for anti-inflammatory therapy: Targeting, neutralization and immunomodulation. Ruiyao Liu, et al. Acta Pharm Sin B. 2026 Jun;16(6). PMC13304825, F1
Automatic matches of the figure's words to Homo sapiens gene names (unchecked): CD80, CTLA4, CD4

Caption: Schematic of preparation, advantage and therapeutic mechanism of ECNs. ECNs facilitate active or passive transport across biological barriers via surface-anchored biomarkers. By mimicking the “self” signals of natural cell membranes, these carriers prolong systemic circulation time. Furthermore, they achieve targeted delivery to inflammatory sites through specific receptor-ligand recognition within the inflammatory microenvironment. High-affinity adsorption or competitive receptor binding enables the biological neutralization of inflammatory mediators, while phenotypic modulation of immune cells and regulation of signaling pathways contribute to immunomodulatory effects. Created with BioRender.com
